Organism: Caenorhabditis elegans
Source: UbiBrowser, known E3 ligase substrates

Substrates (1):
- tra-1 (Sex-determining transformer protein 1): PMID 22199232

E3 family: SINGLE_OTHER
E3 ubiquitin ligase: fem-1 (Sex-determining protein fem-1)
